Caption: Anthocyanin Biosynthetic Pathways and Heat Map of Related Metabolites. Biosynthetic pathway of anthocyanin biosynthetic and branching pathways. This pathway is constructed based on the KEGG pathway and involves Flavonoid biosynthesis, Flavone and flavonol biosynthesis, Isoflavonoid biosynthesis, and Anthocyanin biosynthesis. In the network, red arrows represent the main pathway of anthocyanin biosynthesis, while black arrows indicate other branches. Red font indicates the high accumulation of this metabolite in ZNX litchi, blue font indicates the high accumulation of this metabolite in GYL litchi, and black font indicates no significant change. Heat map section, where red indicates upregulation and blue indicates downregulation. (For interpretation of the references to color in this figure legend, the reader is referred to the web version of this article.)
Paper: Integrated transcriptomic and metabolomic analysis reveals regulatory mechanisms underlying coloration differences in the pericarps of two Litchi cultivars. Yanzhao Chen, et al. Food Chem (Oxf). 2025 Dec;11(NA). PMC12720372, F4
Pathway figure: Anthocyanin Biosynthetic Pathways and Heat Map of Related Metabolites
